Regulon: RhaR regulon
Species: Arthrobacter sp. FB24
Database: RegPrecise 3
Biological process: Rhamnose utilization
Effector: Rhamnose
Regulator family: LacI
Regulator locus tag: Arth_3308
Regulog: RhaR - Micrococcineae
Regulator type: Transcription factor
Regulation mode: repressor
Size: 18 genes in 7 operons
Method: comparative genomics reconstruction; positions are relative to the first gene's start codon

Regulated operons:
Operon rhaR
  Sites: TCTTTGAATCGTTTCATTGT at -203 (score 5.8); TCATTGTTACGATTCAAAGT at -190 (score 5.5)
  rhaR (Arth_3308): Transcriptional regulator of rhamnose utilization, LacI family
Operon rhaM-rhaI-rhaEW-rhaB
  Sites: ACTTTGAATCGTAACAATGA at -57 (score 5.5); ACAATGAAACGATTCAAAGA at -44 (score 5.8)
  rhaM (Arth_3307): L-rhamnose mutarotase
  rhaI (Arth_3306): Predicted L-rhamnose isomerase RhaI (EC 5.3.1.14)
  rhaEW (Arth_3305): Predicted rhamnulose-1-phosphate aldolase (EC 4.1.2.19) / Predicted lactaldehyde dehydrogenase (EC 1.2.1.22)
  rhaB (Arth_3304): Rhamnulokinase (EC 2.7.1.5)
Operon ytcQ-yteP-ytcP-yesT-yesU
  Site: TGAATGAAACGTATCAATAT at -155 (score 5.1)
  ytcQ (Arth_3316): Predicted unsaturated rhamnogalacturonyl ABC transporter, substrate-binding component
  yteP (Arth_3315): Predicted unsaturated rhamnogalacturonyl ABC transporter, permease component 1
  ytcP (Arth_3314): Predicted unsaturated rhamnogalacturonyl ABC transporter, permease component 2
  yesT (Arth_3313): Rhamnogalacturonan acetylesterase
  yesU (Arth_3312): hypothetical protein
Operon yteU
  Site: ATTATGTAACGATTCAAAAT at -135 (score 5.4)
  yteU (Arth_3317): Putative membrane enzyme for rhamnogalaturonan degradation
Operon rhiN-rhiF-rhiG-AAur_3306-AAur_3305
  Site: ATATTGTATCGTTTCAGAAA at -100 (score 5.1)
  rhiN (Arth_3324): Putatuve rhamnogalacturonides ABC transporter, substrate-binding protein
  rhiF (Arth_3323): Putatuve rhamnogalacturonides ABC transporter, permease component 1
  rhiG (Arth_3322): Putatuve rhamnogalacturonides ABC transporter, permease component 2
  AAur_3306 (Arth_3321): hypothetical protein
  AAur_3305 (Arth_3320): putative transmembrane efflux protein (MFS)
Operon AAur_3304
  Site: ATTTTGAATCGTTACATAAT at -193 (score 5.4)
  AAur_3304 (Arth_3318): oxidoreductase domain protein
Operon ramA1
  Site: GCTTTGAATCGTTACATTGC at -116 (score 5.4)
  ramA1 (Arth_1969): alpha-L-rhamnosidase
